Organism: Homo sapiens

Complexes listed under this subunit:
- [this subunit] x2 [PDB; PDB:9f1a, PDB:4c4z, PDB:8s75, PDB:7a7g, PDB:6i5g, PDB:3pdc, PDB:8qn0, PDB:3ans]

Subunit: EPHX2